Glycosphingolipid catabolism

Organism: Homo sapiens
Source: Reactome R-HSA-9840310; GO: glycosphingolipid catabolic process (GO:0046479)

Gangliosides (GGs) are glycosphingolipids in which oligosaccharide chains containing N-acetylneuraminic acid (NeuNAc) are attached to a ceramide. Produced in the Golgi, they locate to the plasma membrane, where they contribute to Ca2+ and protein-ligand binding and to the ability of patches of the membrane to experience high curvature topologies, which is essential in many neuronal cells. Degradation of complex polysialylgangliosides starts during endocytosis producing GM1. Inward budding of the late endosomal membrane yields intralysosomal luminal vesicles (ILV) that carry the GGs on the outside of their membranes for final degradation and release to the cytosol. Essential cofactors for lysosomal ganglioside catabolism are the saposins, small carrier proteins which make GGs soluble by providing lipid anchors to move GGs from ILV membranes to the lysosome lumen. Another cofactor is the Ganglioside GM2 activator (GM2A, GM2AP), which is essential for beta-hexosaminidase activity in the degradation of GM2, GA2, and SM2A. Further cofactors appear to be membrane lipids including cholesterol. Lack of any participating enzyme or cofactor leads to the accumulation of glycosphingolipids in lysosomes and sphingolipidoses, including Gaucher's and Niemann–Pick diseases (reviewed in Kolter & Sandhoff, 2010; Sandhoff, 2016; Sandhoff & Sandhoff, 2018; Sandhoff et al., 2018; Breiden & Sandhoff, 2020).
References, PMID: 29802621, 19836391, 32272755, 27157270, 29747811

Part of: Glycosphingolipid metabolism

Steps, following the curated links (steps without a link are placed after those that make their inputs):

Step 1. SUMF2 binds SUMF1, inhibiting SUMF1-mediated activation of arylsulfatases
Equation: SUMF2 + SUMF1 -> SUMF1:SUMF2
Location: endoplasmic reticulum lumen
Enzyme or catalyst: SUMF2, enzyme inhibitor activity
Sulfatase-modifying factor 2 (SUMF2, also called C-alpha-formylglycine-generating enzyme 2, pFGE) is the paralogue of SUMF1. While SUMF1 can modify a critical residue on arylsulfatases to confer activity to them, SUMF2 lacks this ability (Mariappan et al. 2005) and instead, SUMF2 can inhibit the action of SUMF1 by dimerising with it (Zito et al. 2005, Fraldi et al. 2008, Zito et al. 2016).
Where:
  SUMF1:SUMF2 = complex of SUMF2, SUMF1
References, PMID: 18508857, 15962010, 27909074, 15708861

Step 2. SUMF1 mediates the oxidation of cysteine to formylglycine, producing active arylsulfatases
Equation: ARS + NAD -> NADH + H+ + active ARS + H2S
Location: endoplasmic reticulum lumen
Enzyme or catalyst: SUMF1, oxidoreductase activity (EC 1)
Negative regulators: SUMF1:SUMF2 (active unit: SUMF2)
The sulfatase-modifying factor 1 (SUMF1, also called C-alpha-formylglycine-generating enzyme, FGE) (Preusser-Kunze et al. 2005, Cosma et al. 2003, Landgrebe et al. 2003) oxidises the critical cysteine residue in arylsulfatases to an active site formylglycine (3-oxoalanine) residue thus conferring sulfatase activity (Roeser et al. 2006). Defects in SUMF1 cause multiple sulfatase deficiency (MSD) (MIM:272200), an impairment of arylsulfatase activity due to defective post-translational modification of the cysteine residue (Cosma et al. 2003, Dierks et al, 2003). This post-translational modification is thought to be highly conserved in eukaryotes (Selmer et al. 1996, von Figura et al. 1998). SUMF1 is active as either a monomer or a homodimer. A monomer is described in this reaction.
Where:
  ARS = any of ARSA dimer, ARSB, ARSD, ARSE (ARSL), ARSF, ARSG, ARSH, ARSI, ARSJ, ARSK, STS
  ARSA dimer = complex of ARSA-B, ARSA-C
  active ARS = any of active ARSA:Ca2+, OxA-ARSB, OxA-ARSD, OxA-ARSE (ARSL), OxA-ARSF, OxA-ARSG, OxA-ARSH, OxA-ARSI, OxA-ARSJ, OxA-ARSK, OxA-STS
  active ARSA:Ca2+ = complex of OxA-ARSA(19-444), ARSA-C, Ca2+
  OxA-ARSA(19-444): with L-3-oxoalanine (Ser) at 69
  OxA-ARSB: with L-3-oxoalanine (Ser) at 91
  OxA-ARSD: with L-3-oxoalanine (Ser) at 89
  OxA-ARSE (ARSL): with L-3-oxoalanine (Ser) at 86
  OxA-ARSF: with L-3-oxoalanine (Ser) at 78
  OxA-ARSG: with L-3-oxoalanine (Ser) at 84
  OxA-ARSH: with L-3-oxoalanine (Ser) at 55
  OxA-ARSI: with L-3-oxoalanine (Ser) at 93
  OxA-ARSJ: with L-3-oxoalanine (Ser) at 122
  OxA-ARSK: with L-3-oxoalanine (Ser) at 90
  OxA-STS: with L-3-oxoalanine (Ser) at 75
  H2S = hydrosulfide
References, PMID: 15657036, 14563551, 12757706, 16368756, 8681943, 9699462, 12757705
Followed by: step 3

Step 3. M6PR transports activated ARSA to the lysosome
Equation: active ARSA:Ca2+ [endoplasmic reticulum lumen] -> active ARSA:Ca2+ [lysosomal lumen]
Enzyme or catalyst: M6PR [transport vesicle], cargo receptor activity
Activated arylsulfatase A (ARSA) is one of many lysosomal enzymes bearing phosphomannosyl (M6P) residues. Cation-dependent mannose-6-phosphate receptor (M6PR) binds to M6P on ARSA. The resulting receptor-ligand complex is transported to an acidic pre-lysosomal compartment where the low pH mediates the dissociation of the complex (Stein et al., 1987; Gieselmann et al., 1992).
References, PMID: 1352293, 2960521
Followed by: step 11, step 19

Step 4. PSAP is cleaved
Equation: PSAP [lysosomal lumen] -> PSAP(195-273) [lysosomal lumen] + PSAP(60-142) [lysosomal lumen] + PSAP(311-391) [lysosomal membrane] + PSAP(405-486) [lysosomal lumen]
After its transport to lysosomes, prosaposin (PSAP) gets cleaved by unknown proteases into the fragments PSAP(60-142) (Saposin A), PSAP(195-273) (Saposin B), PSAP(311-391) (Saposin C) and PSAP(405-486) (Saposin D). Intermediate polyproteins during cleavage appear to be B-C-D, B-C, and C-D (Furst et al., 1988; Leonova et al., 1996; saposins were reviewed by O'Brien & Kishimoto, 1991; Morales et al., 1995; Kolter et al., 2005: Kolter & Sandhoff, 2010; Garrido-Arandia et al., 2018). Bioinformatics suggests that different peptidases, including trypsin, may be responsible for cleavage at different PSAP cleavage sites. In its dimerized form PSAP(195-273) (Saposin B) is centrally involved in mobilizing glycosphingolipids for catabolism, while PSAP(60-142) (Saposin A) and PSAP(405-486) (Saposin D) activate GALC and ASAH1, respectively.
References, PMID: 16230343, 2001789, 19836391, 8663398, 29443946, 8573994, 3048308
Followed by: step 26, step 5, step 29

Step 5. PSAP(195-273) forms a dimer
Equation: 2 PSAP(195-273) -> Sap B dimer
Location: lysosomal lumen
Saposin B (PSAP(195-273)) is the only PSAP fragment that forms a dimer. The dimer is disulfide-linked and can switch between two conformations, one of which shows an open hydrophobic pocket, supporting a lipid solubilization mechanism for saposin B, consistent with the observation that saposin B can act as a lipid-transport protein (Vaccaro et al., 1995; Ahn et al., 2002; Ahn et al., 2003).
Where:
  Sap B dimer = complex of 2 PSAP(195-273)
References, PMID: 12510003, 12518053, 7730378
Followed by: step 6

Step 6. PSAP(195-273) dimer binds PE
Equation: PE 30,32,34 [multivesicular body, internal vesicle membrane] + Sap B dimer [lysosomal lumen] -> PSAP(195-273):PE [lysosomal lumen]
Enzyme or catalyst: Sap B dimer [lysosomal lumen], phosphatidylethanolamine binding
By encapsulating phosphatidylethanolamines (PE) of different sizes from the membrane of intralysosomal luminal vesicles (ILV), the Saposin B (PSAP(195-273) dimer can solubilize relatively large lipid ligands from these membranes (Ahn et al., 2003).
Where:
  PE 30,32,34 = any of PE(16:1/14:0), PE(16:1/16:0), PE(18:0/16:1), PE(18:1/16.1), PE(18:1/18:1)
  PE(16:1/14:0) = PE(16:1(9Z)/14:0) zwitterion
  PE(16:1/16:0) = PE(16:1(9Z)/16:0) zwitterion
  PE(18:0/16:1) = PE(18:0/16:1(9Z)) zwitterion
  PE(18:1/16.1) = 1-oleoyl-2-palmitoleoyl-sn-glycero-3-phosphoethanolamine zwitterion
  PE(18:1/18:1) = 1,2-dioleoyl-sn-glycero-3-phosphoethanolamine zwitterion
  PSAP(195-273):PE = complex of Sap B dimer, PE 30,32,34
References, PMID: 12518053
Followed by: step 9

Step 7. GM1 localizes to endosome membrane
Equation: GM1 ganglioside [plasma membrane] -> GM1-d18 [endosome membrane]
Ganglioside GM1, the intermediate produced by cleaving sialic acid from higher gangliosides in the plasma membrane, is internalized by endocytosis (reviewed by Sandhoff & Sandhoff, 2018).
Where:
  GM1 ganglioside = alpha-N-acetylneuraminosyl-(2->3)-[beta-D-galactosyl-(1->3)-N-acetyl-beta-D-galactosaminyl-(1->4)]-beta-D-galactosyl-(1->4)-beta-D-glucosyl-(1<->1')-ceramide(1-)
  GM1-d18 = ganglioside GM1(1-)
References, PMID: 29802621
Follows, from another pathway: NEU3 hydrolyzes Neu5Ac from glycoconjugates (in Sialic acid metabolism); NEU1 hydrolyses Neu5Ac from glycoconjugates (in Sialic acid metabolism); NEU4 hydrolyses Neu5Ac from glycoconjugates (in Sialic acid metabolism); NEU2 hydrolyzes Neu5Ac from glycoconjugates (in Sialic acid metabolism)
Followed by: step 8

Step 8. GM1 localizes to ILV membrane
Equation: GM1-d18 [endosome membrane] -> GM1 ganglioside [multivesicular body, internal vesicle membrane]
As the late endosome becomes a lysosome, inward budding of the lysosomal membrane creates intralysosomal luminal vesicles (ILV) that carry lipids, including GM1, on their outside (reviewed by Sandhoff & Sandhoff, 2018).
References, PMID: 29802621
Followed by: step 9, step 12

Step 9. PSAP(195-273) dimer:PE binds and mobilizes ligands
Equation: PSAP(195-273):PE [lysosomal lumen] + PSAP(195-273) ligands [multivesicular body, internal vesicle membrane] -> PSAP(195-273):Ligands:PE [lysosomal lumen]
Enzyme or catalyst: Sap B dimer [lysosomal lumen], sphingolipid activator protein activity
By encapsulating phosphatidylethanolamines (PE) of different sizes from the membrane of intralysosomal luminal vesicles (ILV), the Saposin B (PSAP(195-273) dimer can solubilize relatively large lipid ligands from these membranes. Ligands carried by Saposin B include GM1, GM3, Gb3, SM4s, Ga2Cer, and LacCer (Vogel et al., 1991; Wilkening et al., 2000; Ahn et al., 2003; reviewed by Sandhoff & Sandhoff, 2018).
Where:
  PSAP(195-273) ligands = any of GM1 ganglioside, GM3, Gal2Cer, Gb3Cer, Gb4, LacCer, SM4s
  GM3 = alpha-N-acetylneuraminosyl-(2->3)-beta-D-galactosyl-(1->4)-beta-D-glucosyl-(1<->1')-N-acylsphingosine(1-)
  Gal2Cer = alpha-D-galactosyl-(1->4)-beta-D-galactosyl-(1<->1')-ceramide
  Gb3Cer = alpha-D-galactosyl-(1->4)-beta-D-galactosyl-(1->4)-beta-D-glucosyl-(1<->1)-ceramide
  Gb4 = N-acetyl-beta-D-galactosaminyl-(1->3)-alpha-D-galactosyl-(1->4)-beta-D-galactosyl-(1->4)-beta-D-glucosyl-(1<->1')-ceramide
  LacCer = beta-D-galactosyl-(1->4)-beta-D-glucosyl-(1<->1)-N-acylsphingoid
  SM4s = 1-(3-O-sulfonato-beta-D-galactosyl)ceramide(1-)
  PSAP(195-273):Ligands:PE = complex of PSAP(195-273) ligands, Sap B dimer, PE 30,32,34
References, PMID: 29802621, 12518053, 10942779, 1889421
Followed by: step 22, step 10, step 11, step 14, step 18

Step 10. GLA hydrolyzes PSAP(195-273):Gal2Cer:PE
Equation: H2O + mobilized Gal2Cer -> alpha-D-galactose + Sap B dimer + GalCer + PE 30,32,34
Location: lysosomal lumen
Enzyme or catalyst: GLA dimer, alpha-galactosidase activity (EC 3.2.1.22)
Alpha-galactosidase A (GLA) (Bishop et al. 1986) removes the terminal galactose residue from glycolipids or glycoproteins, mobilized by PSAP(195-273) (Saposin B), resulting in galactose and an alcohol. An example is the Fabry disease substrate digalactosylceramide (Gal2Cer) which is hydrolysed to form galactose and galactosylceramide (GalCer) (Dean & Sweeley, 1979). GLA functions as a homodimer (Garman & Garboczi 2004) and defects in this enzyme lead to Fabry disease (FD) (MIM:301500), a rare X-linked sphingolipidosis disease where glycolipids such as Gal2Cer accumulate in many tissues (Garman & Garboczi 2004, Eng et al. 1993, Shabeer et al. 2006).
Researchers also observed elevated Gal2Cer in prosaposin deficiency (PSAPD, MIM: 611721) cases, a rare disease with low levels of all saposins. Saposin B (PSAP(195-273)) is an essential cofactor to the reaction (Bradova et al., 1993; Kase et al., 1996)
Where:
  mobilized Gal2Cer = complex of Gal2Cer, Sap B dimer, PE 30,32,34
  GalCer = galactosylceramide
  GLA dimer = complex of 2 GLA
References, PMID: 8804427, 8370580, 3014515, 15003450, 7504405, 39940, 16595074
Followed by: step 26, step 9

Step 11. ARSA removes sulfate from PSAP(195-273):Sulfatide
Equation: H2O + mobilized Sulfatide -> Sap B dimer + H+ + GalCer + PE 30,32,34 + SO4(2-)
Location: lysosomal lumen
Enzyme or catalyst: active ARSA:Ca2+, cerebroside-sulfatase activity (EC 3.1.6.8)
Arylsulfatase A (ARSA) hydrolyses a sulfatide (cerebroside 3-sulfate, SM4) to form a cerebroside and sulfate Stinshoff & Jatzkewitz, 1975). Saposin B (PSAP(195-273)) is a promiscuous lipid-binding and transfer protein and an essential cofactor for the lysosomal hydrolysis of sulfatide by ARSA. It binds sulfatides in soluble stoichiometric complexes, which ARSA recognizes as substrates (Fischer & Jatzkewitz, 1975). ARSA is present in the lysosomal lumen and comprises two chains, components B and C, linked by disulfide bonds (Stein et al. 1989, Fujii et al. 1992). The conversion to 3-oxoalanine (formylglycine, FGly) of a cysteine residue is critical for catalytic activity in all eukaryotes (Chruszcz et al. 2003, Lukatela et al. 1998).
Defects in ARSA are a cause of metachromatic leukodystrophy (MLD) (MIM:250100), characterized by lysosomal storage of cerebroside-3-sulfate in neural and non-neural tissues (Gieselmann et al. 1991, Polten et al. 1991). Arylsulfatase A activity is reduced in multiple sulfatase deficiency (MSD) (MIM:272200), a disorder characterized by decreased activity of sulfatases. The defect is due to the lack of post-translational modification of the critical cysteine needed for activity (Schmidt et al. 1995). In metachromatic leukodystrophy due to saposin B deficiency (MLDSAPB, MIM:249290) sulfatide accumulates because of the missing cofactor saposin B (Regis et al., 1999).
Where:
  mobilized Sulfatide = complex of SM4s, Sap B dimer, PE 30,32,34
  SO4(2-) = sulfate
References, PMID: 1678251, 2562955, 239890, 1352993, 10196694, 1670590, 7628016, 9521684, 12888274, 235289
Followed by: step 26, step 9

Step 12. GM2A binds and mobilizes ligands
Equation: GM2A(32-193) [lysosomal lumen] + GM2A ligands [multivesicular body, internal vesicle membrane] -> GM2A:Ligands [lysosomal lumen]
Enzyme or catalyst: GM2A(32-193) [lysosomal lumen], sphingolipid activator protein activity
Ganglioside GM2 activator (GM2A, GM2AP) acts as carrier protein solubilizing the membrane-bound glycolipids GM1, GM2, GA1, GA2, and SM2A, functioning as a cofactor in their enzymatic degradation. GM2A is essential for the hydrolysis of GM2, and defects in GM2A function lead to GM2 gangliosidosis AB (MIM:272750), also known as Tay-Sachs disease AB variant (Schroeder et al., 1991; Wilkening et al., 2000; reviewed by Sandhoff & Sandhoff, 2018).
Where:
  GM2A ligands = any of GA1, GA2, GM1 ganglioside, GM2, SM4s, SM2
  GA1 = beta-D-galactosyl-(1->3)-N-acetyl-beta-D-galactosaminyl-(1->4)-beta-D-galactosyl-(1->4)-beta-D-glucosyl-(1<->1')-Cer
  GA2 = N-acetyl-beta-D-galactosaminyl-(1->4)-beta-D-galactosyl-(1->4)-beta-D-glucosyl-(1<->1')-N-acylsphingosine
  GM2 = N-acetyl-beta-D-galactosaminyl-(1->4)-[alpha-N-acetylneuraminyl-(2->3)]-beta-D-galactosyl-(1->4)-beta-D-glucosyl-(1<->1)-ceramide(1-)
  SM2 = N-acetyl-beta-D-galactosaminyl-(1->4)-beta-D-3-sulfogalactosyl-(1->4)-beta-D-glucosyl-(1<->1')-ceramide(1-)
  GM2A:Ligands = complex of GM2A(32-193), GM2A ligands
References, PMID: 29802621, 12909021, 10942779, 1915858
Followed by: step 16, step 14, step 15, step 13

Step 13. bHEXA,bHEXS hydrolyze GM2A:SM2
Equation: H2O + GM2A:SM2 -> GM2A(32-193) + SM3 + GalNAc
Location: lysosomal lumen
Enzyme or catalyst: bHEXA,bHEXS, beta-N-acetylhexosaminidase activity (EC 3.2.1.52)
Activators (+): BMP [multivesicular body, internal vesicle membrane]
The beta-hexosaminidase isoforms A (bHEXA) and S (bHEXS) contain an alpha subunit (HEXA) that cleaves negatively charged substrates. Each of bHEXA and bHEXS hydrolyze the charged sulfated glycosphingolipid SM2 to form SM3. Under lysosomal conditions the reaction takes place only in the presence of both BMP (lysobisphosphatidate) and GM2AP (Hepbildikler et al., 2002).
There are three forms of hexosaminidase complexes: hexosaminidase A, B and S. The A form is a tetramer of the subunits alpha (HEXA, beta A) and beta (HEXB, beta B) dimers. The B form is a tetramer of two beta subunit dimers, and the S form a tetramer of two HEXA dimers.
Where:
  GM2A:SM2 = complex of GM2A(32-193), SM2
  SM3 = beta-D-3-sulfogalactosyl-(1->4)-beta-D-glucosyl-(1<->1')-ceramide(1-)
  GalNAc = N-acetyl-D-galactosamine
  bHEXA,bHEXS = any of bHEXA, bHEXS
  bHEXA = complex of HEXA dimer, HEXB dimer
  HEXA dimer = complex of 2 Mature HEXA
  Mature HEXA = complex of HEXA(88-528) {L-cystine (cross-link) at 104}, HEXA(23-73) {L-cystine (cross-link) at 58}
  HEXB dimer = complex of 2 Mature HEXB
  Mature HEXB = complex of HEXB(50-107) {L-cystine (cross-link) at 93}, HEXB(122-311) {L-cystine (cross-link) at 137, L-cystine (cross-link) at 309}, HEXB(316-556) {L-cystine (cross-link) at 360}
  bHEXS = complex of 2 HEXA dimer
  BMP = (S,S)-bis-(3-oleoylglycero)-1-phosphate(1-)
References, PMID: 11707436
Followed by: step 19, step 12

Step 14. Beta-galactosidases hydrolyse mobilized GM1 to mobilized GM2
Equation: H2O + mobilized GM1 -> alpha-D-galactose + mobilized GM2
Location: lysosomal lumen
Enzyme or catalyst: BGAL, beta-galactosidase activity (EC 3.2.1.23)
The prototypical ganglioside GM1 is hydrolyzed to the GM2 ganglioside by beta-galactosidase (GLB1), cleaving off the terminal galactose (Asp et al. 1969). Either Saposin B (PSAP(195-273)) or ganglioside GM2 activator (GM2A, GM2AP) acts as a cofactor (Wilkening et al., 2000). Defects in GLB1 cause the lysosomal storage diseases GM1-gangliosidosis (Yoshida et al. 1991; reviewed in Brunetti-Pierri & Scaglia, 2008) and Morquio syndrome B (Oshima et al. 1991). GLB1L, GLB1L2, and GLB1L3 are gene products with nearly identical protein sequences to GLB1 and may be able to perform the same function.
Where:
  mobilized GM1 = any of GM2A:GM1, PSAP(195-273):GM1:PE
  GM2A:GM1 = complex of GM1 ganglioside, GM2A(32-193)
  PSAP(195-273):GM1:PE = complex of GM1 ganglioside, Sap B dimer, PE 30,32,34
  mobilized GM2 = any of GM2A:GM2, PSAP(195-273):GM2:PE
  GM2A:GM2 = complex of GM2A(32-193), GM2
  PSAP(195-273):GM2:PE = complex of Sap B dimer, PE 30,32,34, GM2
  BGAL = any of GLB1 dimer, GLB1L, GLB1L2, GLB1L3
  GLB1 dimer = complex of 2 GLB1
References, PMID: 5822067, 1907800, 18524657, 10942779
Followed by: step 15

Step 15. bHEXA hydrolyzes GM2A:GM2 to GM2A:GM3
Equation: H2O + GM2A:GM2 -> GM2A(32-193) + GM3 + GalNAc
Location: lysosomal lumen
Enzyme or catalyst: bHEXA, beta-N-acetylhexosaminidase activity (EC 3.2.1.52)
Beta-hexosaminidase A complex (bHEXA) cleaves the terminal N-acetyl galactosamine from GM2 ganglioside to form GM3 ganglioside (Lemieux et al. 2006). There are three forms of hexosaminidase complexes: hexosaminidase A, B and S. The A form is a tetramer of the subunits alpha (HEXA, beta A) and beta (HEXB, beta B) dimers. The B form is a tetramer of two beta subunit dimers, and the S form a tetramer of two HEXA dimers (O'Dowd et al. 1988). Only form A is active toward GM2 ganglioside (Conzelmann & Sandhoff 1979). GM2 activator (GM2A, GM2AP) acts as an essential cofactor to the reaction by mobilizing GM2 from intralysosomal vehicle (ILV) membranes and binding to bHEXA (Kytzia & Sandhoff, 1985; Yadao et al., 1997; Ravasi et al., 2002; Wendeler et al., 2006). Defects in the two complex subunits or GM2A cause lysosomal storage diseases marked by the accumulation of GM2 ganglioside in neuronal cells. Defects in the alpha subunits are the cause of GM2-gangliosidosis type 1 (GM2G1) (MIM:272800), also known as Tay-Sachs disease (Nakano et al. 1988). Defects in the beta subunits are the cause of GM2-gangliosidosis type 2 (GM2G2) (MIM:268800), also known as Sandhoff disease (Banerjee et al. 1991). Defects in GM2A function lead to GM2 gangliosidosis AB (MIM:272750), also known as the Tay-Sachs disease AB variant (Schroeder et al., 1991; Wilkening et al., 2000; reviewed by Sandhoff & Sandhoff, 2018).
References, PMID: 12374214, 29802621, 2971395, 9217013, 16698036, 16478472, 1720305, 2970528, 3158659, 1915858, 527942
Followed by: step 18, step 12

Step 16. Beta-galactosidases hydrolyze GM2A:GA1 to GM2A:GA2
Equation: GM2A:GA1 + H2O -> alpha-D-galactose + GM2A:GA2
Location: lysosomal lumen
Enzyme or catalyst: BGAL, beta-galactosidase activity (EC 3.2.1.23)
Ganglioside GA1 (asialo-GM1, ganglio-N-tetraosylceramide) is a ganglioside that accumulates in nerve cells in GM1-gangliosidosis, showing that GA1 is hydrolyzed by GLB1, probably to GA2 (Caciotti et al., 2005). Since GLB1 acts on solubilized gangliosides, we assume GA1 and GA2 are bound to GM2A during the process. GLB1L, GLB1L2, and GLB1L3 are gene products with nearly identical protein sequences to GLB1 and may be able to perform the same function.
Where:
  GM2A:GA1 = complex of GM2A(32-193), GA1
  GM2A:GA2 = complex of GM2A(32-193), GA2
References, PMID: 15714521
Followed by: step 17

Step 17. bHEXA,bHEXB hydrolyze GM2A:GA2 to GM2A:LacCer
Equation: H2O + GM2A:GA2 -> GM2A:LacCer + GalNAc
Location: lysosomal lumen
Enzyme or catalyst: bHEXA,bHEXB, beta-N-acetylhexosaminidase activity (EC 3.2.1.52)
Ganglioside GA2 (asialo-GM2, ganglio-N-triaosylceramide), bound to GM2A, gets cleaved by the beta-hexosaminidase complexes A and B. It is present at elevated levels in nerve cells in Sandhoff disease (Tay-Sachs disease variant O, MIM: 268800), a hexosaminidase beta subunit (HEXB) deficiency, which leads to low levels of both bHEX complexes bHEXA and bHEXB (Sandhoff et al., 1971; reviewed in Sandhoff et al., 2018; Sandhoff & Sandhoff, 2018).
Where:
  GM2A:LacCer = complex of GM2A(32-193), LacCer
  bHEXA,bHEXB = any of bHEXA, bHEXB
  bHEXB = complex of 2 HEXB dimer
References, PMID: 29802621, 5135907, 29747811
Followed by: step 24

Step 18. NEU1,4 hydrolyze PSAP(195-273):GM3:PE
Equation: mobilized GM3 + H2O -> PSAP(195-273):LacCer:PE + SA
Location: lysosomal lumen
Enzyme or catalyst: NEU1,4, exo-alpha-sialidase activity (EC 3.2.1.18)
Ganglioside GM3, mobilized by Saposin B (PSAP(195-273)), is hydrolyzed by sialidases to lactosylceramide (LacCer). Sialidases (NEU, neuraminidases) hydrolyze sialic acids (N-acetylneuramic acid, Neu5Ac, NANA) to produce asialo compounds, a step in the degradation process of glycoproteins and gangliosides. NEU1 and NEU4 hydrolyse NANA in the lysosomal lumen. NEU1 is active in a multienzyme complex comprising cathepsin A protective protein (CTSA) and beta-galactosidase (Bonten et al. 1996, Rudenko et al. 1995). Defects in NEU1 cause Sialidosis (MIM:256550) (Bonten et al. 1996). CTSA appears to exert a protective function necessary for the stability and activity of these enzymes (Galjart et al. 1988). Defects in CTSA are the cause of galactosialidosis (GSL, MIM:256540) (Zhou et al. 1991). NEU4 is also a lysosomal sialidase which, unlike NEU1, does not require association with other proteins for enzymatic activity. Isoform 2 seems to be the lysosomal sialidase (Seyrantepe et al. 2004). Researchers observed elevated GM3 in prosaposin deficiency (PSAPD, MIM: 611721) cases, a rare disease with low levels of all saposins. The essential cofactor missing appears to be Saposin B (PSAP(195-273)) (Schmidt et al., 1992; Bradova et al., 1993).
Where:
  mobilized GM3 = complex of GM3, Sap B dimer, PE 30,32,34
  PSAP(195-273):LacCer:PE = complex of LacCer, Sap B dimer, PE 30,32,34
  SA = N-acetylneuraminate
  NEU1,4 = any of NEU4-2, NEU1:GLB1:CTSA dimer
  NEU1:GLB1:CTSA dimer = complex of NEU1, CTSA dimer, GLB1
  CTSA dimer = complex of CTSA(327-480), CTSA(29-326)
References, PMID: 1634229, 8370580, 1756715, 8985184, 8591035, 3136930, 15213228
Followed by: step 24

Step 19. ARSA removes sulfate from SM3
Equation: SM3 + H2O -> LacCer + SO4(2-)
Location: lysosomal lumen
Enzyme or catalyst: active ARSA:Ca2+, cerebroside-sulfatase activity (EC 3.1.6.8)
Sulfated sphingoglycolipid GM3 (SM3, sulfated LacCer, dihexosyl sulfatide) is desulfated by arylsulfatase A (ARSA) to lactosylceramide (LacCer). In metachromatic leukodystrophy (MLD, MIM:250100), SM3 and other sulfatides accumulate, usually because of ARSA deficiency (Philppart et al., 1971; Whitfield et al., 2001).
References, PMID: 11350180, 5164093
Followed by: step 24

Step 20. NEU3 cleaves GM3 to form LacCer (plasma membrane)
Equation: H2O [cytosol] + GM3 [plasma membrane] -> LacCer [plasma membrane] + SA [cytosol]
Enzyme or catalyst: NEU3 [plasma membrane], exo-alpha-sialidase activity (EC 3.2.1.18)
Sialidase-3 (NEU3) cleaves Neu5Ac from GM3 in the plasma membrane. NEU3 is thought to play a role in modulating the ganglioside content of the lipid bilayer (Monti et al. 2000).
References, PMID: 10861246

Step 21. NEU2 cleaves GM3 to form LacCer (cytosol)
Equation: GM3 + H2O -> LacCer + SA
Location: cytosol
Enzyme or catalyst: NEU2, exo-alpha-sialidase activity (EC 3.2.1.18)
Sialidase-2 (NEU2) hydrolyses Neu5Ac from GM3 in the cytosol (Monti et al. 1999).
References, PMID: 10191093

Step 22. bHEXA,bHEXB hydrolyze PSAP(195-273):Gb4Cer:PE
Equation: H2O + mobilized Gb4Cer -> GalNAc + mobilized Gb3Cer
Location: lysosomal lumen
Enzyme or catalyst: bHEXA,bHEXB, beta-N-acetylhexosaminidase activity (EC 3.2.1.52)
The globotetraosylceramide Gb4Cer (Gb4) is cleaved by both beta-hexosaminidase complexes bHEXA and bHEXB to form Gb3Cer (Kinoshita et al. 1988; Mark et al. 2003). Gb4Cer is present at elevated levels in nerve cells in Sandhoff disease (Tay-Sachs disease variant O, MIM: 268800), a hexosaminidase beta subunit (HEXB) deficiency, which leads to low levels of both bHEX complexes bHEXA and bHEXB (Sandhoff et al., 1971; reviewed in Sandhoff et al., 2018; Sandhoff & Sandhoff, 2018). There are three forms of hexosaminidase complexes: hexosaminidase A, B and S. The A form is a tetramer of the subunits alpha (HEXA, beta A) and beta (HEXB, beta B) dimers. The B form is a tetramer of two beta subunit dimers, and the S form a tetramer of two HEXA dimers (O'Dowd et al. 1988, Mahuran et al. 1988). Both bHEXA and bHEXB can cleave GalNAc from globosides (glycosphingolipids based on the Gb3Cer structure, with sugars added to the Gal-Gal-Glu side chain).
Researchers observed elevated Gb4Cer in prosaposin deficiency (PSAPD, MIM: 611721) cases, a rare disease with low levels of all saposins. We have curated Saposin B (PSAP(195-273)) as essential cofactor to the reaction (Bradova et al., 1993).
Where:
  mobilized Gb4Cer = complex of Gb4, Sap B dimer, PE 30,32,34
  mobilized Gb3Cer = complex of Sap B dimer, PE 30,32,34, Gb3Cer
References, PMID: 2965147, 29802621, 2971395, 5135907, 12662933, 8370580, 2976757, 29747811
Followed by: step 23

Step 23. GLA hydrolyzes PSAP(195-273):Gb3Cer:PE
Equation: H2O + mobilized Gb3Cer -> PSAP(195-273):LacCer:PE + alpha-D-galactose
Location: lysosomal lumen
Enzyme or catalyst: GLA dimer, alpha-galactosidase activity (EC 3.2.1.22)
Alpha-galactosidase A (GLA) (Bishop et al. 1986) removes the terminal galactose residue from glycolipids or glycoproteins, mobilized by PSAP(195-273) (Saposin B), resulting in galactose and an alcohol. An example is the Fabry disease substrate globotriaosylceramide (Gb3Cer) which is hydrolysed to form galactose and lactosylceramide. GLA functions as a homodimer (Garman & Garboczi 2004) and defects in this enzyme lead to Fabry disease (FD) (MIM:301500), a rare X-linked sphingolipidosis disease where glycolipids such as Gb3Cer accumulate in many tissues (Garman & Garboczi 2004, Eng et al. 1993, Shabeer et al. 2006).
Researchers also observed elevated Gb3Cer in prosaposin deficiency (PSAPD, MIM: 611721) cases, a rare disease with low levels of all saposins. Saposin B (PSAP(195-273)) is an essential cofactor to the reaction (Bradova et al., 1993).
References, PMID: 8370580, 3014515, 15003450, 7504405, 16595074
Followed by: step 24

Step 24. GLB1 hydrolyzes SapB/C:LacCer
Equation: H2O + Sap B/C:LacCer -> alpha-D-galactose + Sap B/C:GlcCer
Location: lysosomal lumen
Enzyme or catalyst: BGAL, beta-galactosidase activity (EC 3.2.1.23)
Lactosylceramide (LacCer) is the central intermediate in glycosphingolipid catabolism. Beta-galactosidase (GLB1) cleaves the galactose moiety from LacCer to form glucosylceramide. LacCer accumulates in GLB1 deficiencies (MIM: 611458) like GM1-gangliosidosis but also in prosaposin deficiency (PSAPD, MIM: 611721), which shows saposin cofactors are essential for the reaction (Asp et al. 1969; Bradova et al., 1993). We follow Sandhoff & Sandhoff (2018), who state that Saposins B/C bind to LacCer.
Where:
  Sap B/C:LacCer = any of PSAP(195-273):LacCer:PE, PSAP(311-391):LacCer:PE
  PSAP(311-391):LacCer:PE = complex of LacCer, PSAP(311-391), PE 30,32,34
  Sap B/C:GlcCer = any of PSAP(195-273):GlcCer:PE, PSAP(311-391):GlcCer:PE
  PSAP(195-273):GlcCer:PE = complex of GlcCer, Sap B dimer, PE 30,32,34
  GlcCer = beta-D-glucosyl-N-acylsphingosine
  PSAP(311-391):GlcCer:PE = complex of GlcCer, PSAP(311-391), PE 30,32,34
References, PMID: 29802621, 5822067, 8370580
Followed by: step 25

Step 25. GBA1:SAPC hydrolyzes GlcCer
Equation: GlcCer + H2O -> Ceramide + Glc
Location: lysosomal lumen
Enzyme or catalyst: GBA1:SAPC [lysosomal membrane], glucosylceramidase activity (EC 3.2.1.45)
Human lysosomal glucosylceramidase (GBA1) hydrolyzes the glucosidic bond of glucocerebrosides (GlcCer) to form ceramide (Dinur et al. 1986). GBA1 requires a low-weight, non-enzymatic protein (one of the sphingolipids activator proteins) called Saposin-C (SAP-C) which acts with GBA1 to form an activated complex (Salvioli et al. 2000; Abdul-Hammed et al., 2017). Defects in GBA1 are the cause of Gaucher disease (GD) (MIM:230800), the most common glycolipid storage disorder, characterized by storage of glucocerebroside in the liver, spleen, and marrow (Beutler & Gelbart 1996).
Where:
  Ceramide = N-acylsphingoid
  Glc = D-glucopyranose
  GBA1:SAPC = complex of PSAP(311-391), GBA1
References, PMID: 8889578, 28126847, 3456607, 10781797
Followed by: step 29

Step 26. GALC hydrolyzes GalCer
Equation: H2O + GalCer -> Ceramide + Glc
Location: lysosomal lumen
Enzyme or catalyst: GALC, galactosylceramidase activity (EC 3.2.1.46)
Activators (+): PSAP(60-142)
Galactocerebrosidase (GALC) hydrolyses the galactosyl moiety from galactocerebroside (also called galactosylceramide, GalCer) to form ceramide (Sakai et al. 1994). Saposin A stimulates the reaction (Sap A, PSAP(60-142)) (Morimoto et al., 1989). Defects in GALC are the cause of leukodystrophy globoid cell (GLD) (MIM:245200), also called Krabbe disease (Chen et al., 1993; Chen & Wenger, 1993; Wenger et al., 1997). Defects in Sap A cause an atypical form of Krabbe disease (KRBSAPA, MIM:611722) (Spiegel et a., 2005).
References, PMID: 9338580, 2717620, 8281145, 15773042, 7852280, 8399327
Followed by: step 29

Step 27. GBA2 hydrolyzes GlcCer (plasma membrane)
Equation: GlcCer [plasma membrane] + H2O [cytosol] -> Glc [cytosol] + ceramide [plasma membrane]
Enzyme or catalyst: GBA2 [plasma membrane], glucosylceramidase activity (EC 3.2.1.45)
Human glucosylceramidase 2 (GBA2) hydrolyzes the glucosidic bond of glucocerebrosides (GlcCer) to form ceramide at the plasma membrane (Matern et al. 2001, Boot et al. 2007).
Where:
  ceramide = N-acylsphingoid
References, PMID: 17105727, 11489889
Followed by: step 32
Leads on, in another pathway, to: UGT8 transfers Gal from UDP-Gal to CERA (in Glycosphingolipid biosynthesis); SGMS2 transfers phosphocholine onto ceramide (in Sphingolipid de novo biosynthesis); CERK phosphorylates CERA to form C1P (in Glycosphingolipid biosynthesis)

Step 28. SMPD1 hydrolyzes SPHM
Equation: H2O + SPHM d18:1 -> ChoP + H+ + Ceramide
Location: lysosomal lumen
Enzyme or catalyst: SMPD1(47-631), sphingomyelin phosphodiesterase activity (EC 3.1.4.12)
Sphingomyelin phosphodiesterase (SMPD1), also called acid sphingomyelinase (ASM), is a lysosomal phosphodiesterase that hydrolyses sphingomyelin to ceramide and phosphocholine (Schuchman et al. 1991, Schuchman et al. 1992). Defects in SMPD1 are the cause of two types of Niemann-Pick disease. Type A (NPDA, Niemann-Pick disease classical infantile form) (MIM:257200) (Ferlinz et al. 1991) and type B (NPDB, Niemann-Pick disease visceral form) (MIM:607616) (Rodriguez-Pascau et al. 2009).
Where:
  SPHM d18:1 = sphingomyelin d18:1
  ChoP = choline phosphate(1-)
References, PMID: 1840600, 1740330, 1718266, 19405096
Followed by: step 29

Step 29. ASAH1 hydrolyzes ceramide
Equation: H2O + Ceramide -> RCOO- + SPG
Location: lysosomal lumen
Enzyme or catalyst: ASAH1, N-acylsphingosine amidohydrolase activity (EC 3.5.1.23)
Activators (+): PSAP(405-486)
Acid ceramidase (ASAH1) is a lysosomal enzyme that catalyses the hydrolysis of ceramide to sphingosine and free fatty acid. It functions as a heterodimer of one alpha and one beta subunit (Bernardo et al. 1995; Gebai et al, 2018). The reaction is stimulated by Saposin D (Sap D, PSAP(405-486)) (Tatti et al, 1999). Defects in ASAH1 are the cause of Farber lipogranulomatosis (FL) (MIM:228000), also called Farber disease (FD) (Zhang et al. 2000, Koch et al. 1996).
Where:
  RCOO- = fatty acid anion
  SPG = sphingoid base(1+)
  ASAH1 = complex of ASAH1(22-142), ASAH1(143-395)
References, PMID: 10993717, 8955159, 10406958, 29692406, 7744740

Step 30. SMPD2 and 3 hydrolyze sphingomyelin (plasma membrane)
Equation: H2O [cytosol] + SPHM d18:1 [plasma membrane] -> ChoP [plasma membrane] + ceramide [plasma membrane] + H+ [cytosol]
Enzyme or catalyst: SMPD2,3:Mg2+ [plasma membrane], sphingomyelin phosphodiesterase activity (EC 3.1.4.12)
The mammalian brain-specific, Mg2+-dependent, neutral sphingomyelin phosphodiesterases 2 (Tomiuk et al. 1998, Hofmann et al. 2000) and 3 (Marchesini et al. 2003) (SMPD2 and 3) hydrolyse sphingomyelin (SPHM) to ceramide (CERA) at the plasma membrane.
Where:
  SMPD2,3:Mg2+ = complex of Mg2+, SMPD2,3
  SMPD2,3 = any of SMPD2, SMPD3
References, PMID: 12566438, 9520418, 10823942
Follows, from another pathway: SGMS2 transfers phosphocholine onto ceramide (in Sphingolipid de novo biosynthesis)
Followed by: step 32
Leads on, in another pathway, to: UGT8 transfers Gal from UDP-Gal to CERA (in Glycosphingolipid biosynthesis); SGMS2 transfers phosphocholine onto ceramide (in Sphingolipid de novo biosynthesis); CERK phosphorylates CERA to form C1P (in Glycosphingolipid biosynthesis)

Step 31. ENPP7 hydrolyzes sphingomyelin
Equation: H2O [cytosol] + SPHM d18:1 [plasma membrane] -> ChoP [plasma membrane] + ceramide [plasma membrane] + H+ [cytosol]
Enzyme or catalyst: ENPP7 [plasma membrane], sphingomyelin phosphodiesterase activity (EC 3.1.4.12)
Membrane-bound ectonucleotide pyrophosphatase/phosphodiesterase 7 (ENPP7) mediates the hydrolysis of sphingomyelin to ceramide and choline phosphate (Duan et al. 2003, Wu et al. 2005).
References, PMID: 15458386, 12885774
Follows, from another pathway: SGMS2 transfers phosphocholine onto ceramide (in Sphingolipid de novo biosynthesis)
Followed by: step 32
Leads on, in another pathway, to: UGT8 transfers Gal from UDP-Gal to CERA (in Glycosphingolipid biosynthesis); SGMS2 transfers phosphocholine onto ceramide (in Sphingolipid de novo biosynthesis); CERK phosphorylates CERA to form C1P (in Glycosphingolipid biosynthesis)

Step 32. ASAH2 hydrolyzes ceramide (plasma membrane)
Equation: ceramide [plasma membrane] + H2O [cytosol] -> SPG [plasma membrane] + RCOO- [cytosol]
Enzyme or catalyst: ASAH2-like proteins [plasma membrane], N-acylsphingosine amidohydrolase activity (EC 3.5.1.23)
Neutral ceramidase (ASAH2) is an enzyme localised to the plasma membrane that catalyses the hydrolysis of ceramide to sphingosine and free fatty acid (Hwang et al. 2005, Galadari et al. 2006).
Where:
  ASAH2-like proteins = any of ASAH2
References, PMID: 16229686, 15845354

Step 33. GBA3 hydrolyzes GlcCer (cytosol)
Equation: GlcCer + H2O -> CERA + Glc
Location: cytosol
Enzyme or catalyst: GBA3, glucosylceramidase activity (EC 3.2.1.45)
Human glucosylceramidase 3 (GBA3) hydrolyses the glucosidic bond of glucocerebrosides to form ceramide in the cytosol. GBA3 may be involved in the intestinal absorption and metabolism of dietary flavonoid glycosides (Berrin et al. 2002, Nemeth et al. 2003). However, the activity of GBA3 is relatively low and its significance in vivo is not clear (Dekker et al., 2011).
Where:
  CERA = N-acylsphingoid
References, PMID: 11784319, 12594539, 20728381

Step 34. SMPD4 hydrolyzes sphingomyelin (ER membrane)
Equation: H2O [endoplasmic reticulum lumen] + SPHM d18:1 [endoplasmic reticulum membrane] -> ceramide [endoplasmic reticulum membrane] + H+ [cytosol] + ChoP [endoplasmic reticulum lumen]
Enzyme or catalyst: SMPD4:Mg2+ [endoplasmic reticulum membrane], sphingomyelin phosphodiesterase activity (EC 3.1.4.12)
ER membrane-bound sphingomyelin phosphodiesterase 4 (SMPD4) hydrolyses sphingomyelin to ceramide (Krut et al. 2006). Loss-of-function mutations in the SMPD4 gene cause neurodevelopmental disorder with microcephaly, arthrogryposis, and structural brain anomalies (NEDMABA) (Magini et al., 2019).
Where:
  SMPD4:Mg2+ = complex of SMPD4, Mg2+
References, PMID: 31495489, 16517606
Leads on, in another pathway, to: ACER1 hydrolyzes ceramide (endoplasmic reticulum) (in Sphingolipid catabolism)

Participating genes (39): ARSA, ARSB, ARSD, ARSF, ARSG, ARSH, ARSI, ARSJ, ARSK, ARSL, ASAH1, ASAH2, CTSA, ENPP7, GALC, GBA1, GBA2, GBA3, GLA, GLB1, GLB1L, GLB1L2, GLB1L3, GM2A, HEXA, HEXB, M6PR, NEU1, NEU2, NEU3, NEU4, PSAP, SMPD1, SMPD2, SMPD3, SMPD4, STS, SUMF1, SUMF2